Pathway: AMP biosynthesis via de novo pathway
Organism: Prochlorococcus marinus (strain MIT 9312)

Class: Purine metabolism

Sub-pathway: AMP from IMP
Step 1 of 2: Adenylosuccinate synthetase, gene purA (PMT9312_0507), UniProt Q31C27, EC 6.3.4.4
  IMP + L-aspartate + GTP = N(6)-(1,2-dicarboxyethyl)-AMP + GDP + phosphate + 2 H(+) [RHEA:15753]
  Cofactors: Mg(2+)
  Location: Cytoplasm
  Evidence for the pathway: by sequence model
